Glucocorticoid receptor regulatory network
Source: NCI Pathway Interaction Database, through Pathway Commons. Organism: Homo sapiens.
Genes (81): AFP, AKT1, BAX, BGLAP, CDK5, CDK5R1, CDKN1A, CGA, CREB1, CREBBP, CSF2, CSN2, CXCL8, EGR1, EP300, FCGR2A, FGG, FKBP4, FKBP5, FOS, GATA3, GSK3B, HDAC1, HDAC2, HSP90AA1, ICAM1, IFNG, IL13, IL2, IL4, IL5, IL6, IRF1, JUN, KMT5B, KRT14, KRT17, KRT5, MAPK1, MAPK10, MAPK11, MAPK14, MAPK3, MAPK8, MAPK9, MDM2, MMP1, NCOA1, NCOA2, NFATC2, NFKB1, NR1I3, NR3C1, NR4A1, PBX1, PCK2, POMC, POU1F1, POU2F1, PPP5C, PRKACA, PRKACB, PRKACG, PRL, RELA, SELE, SFN, SGK1, SMARCA4, SMARCC1, SMARCC2, SMARCD1, SPI1, STAT5A, STAT5B, SUMO2, TAT, TBP, TBX21, TP53, VIPR1
Small molecules (1): cortisol
Pathway Commons derived these pairs by rule from the database's reactions. Any PMIDs belong to those reactions, and may not test the pair.

Binary relations derived from the pathway's reactions:
cortisol affects AFP [PMID 1708774, 34480604]; BAX, CDKN1A [PMID 11080152]; BGLAP [PMID 9388207]; CGA [PMID 1387550, 2838908]; CREBBP, EP300, FOS, HDAC2, JUN, NCOA1, NCOA2, NFKB1, SMARCA4, SMARCC1, SMARCC2, SMARCD1, TP53; CSF2 [PMID 10460758, 10958685]; CSN2 [PMID 8878484]; CXCL8 [PMID 7522859, 10760263, 26481333, 29594315, 29935159]; EGR1 [PMID 15834420]; FCGR2A, IRF1 [PMID 10820245]; FGG [PMID 9388192]; FKBP4, HSP90AA1 [PMID 11751894, 27462449]; ICAM1 [PMID 9150321, 10760263, 15358673]; IFNG [PMID 7759501, 15663561, 29594315]; IL13 [PMID 15826950]; IL2 [PMID 1740658, 29594315, 29777833]; IL4 [PMID 10623828]; IL5 [PMID 15663561, 15826950]; IL6 [PMID 8290595, 12682474, 16255036]; KRT14, KRT17, KRT5 [PMID 10825196]; MAPK8 [PMID 10974006, 11257496, 15846779]; MDM2 [PMID 11562347]; MMP1 [PMID 2169351, 2169352, 2169353, 15489293, 18535250, 34480604]; NR1I3 [PMID 12511605]; NR3C1 [PMID 12871829, 15362971, 15780662, 15855228, 15961419, 16054388 and 19 more]; PCK2 [PMID 9765258, 12118039]; POMC [PMID 2586521, 8428574, 9315653]; PRL [PMID 9426156, 9722596]; RELA [PMID 15358673]; SELE [PMID 10760263].
cortisol affects SGK1 [PMID 17440046]; TAT [PMID 2905764, 18337589]; TBX21 [PMID 17215482]; VIPR1 [PMID 8702844].
MAPK1 changes the state of JUN [PMID 1496019, 1922387, 7600582, 7737130, 7744008, 7992057 and 167 more]; NR3C1 [PMID 9482836].
MAPK10 changes the state of JUN [PMID 7600582, 7992057, 9184210, 9305638, 9315636, 9407028 and 28 more].
MAPK14 changes the state of JUN [PMID 7600582, 7992057, 9184210, 9305638, 9315636, 9407028 and 11 more]; NR3C1 [PMID 11861974, 12000743, 12351702, 14592955, 15774500, 15817653 and 35 more].
MAPK3 changes the state of JUN [PMID 1496019, 1922387, 7600582, 7737130, 7744008, 7992057 and 167 more]; NR3C1 [PMID 9482836, 12351702, 17185395, 17440046, 18669648, 19812390 and 17 more].
MAPK8 changes the state of JUN [PMID 1496019, 1922387, 7600582, 7652575, 7737130, 7744008 and 198 more].
MAPK9 changes the state of JUN [PMID 1496019, 1922387, 7486667, 7600582, 7737130, 7744008 and 178 more].
SUMO2 changes the state of NR3C1 [PMID 18337589].
CDK5 controls phosphorylation of NR3C1 [PMID 12000743, 12351702, 15817653, 16125839, 17185395, 17391526 and 32 more].
CDK5R1 controls phosphorylation of NR3C1 [PMID 17440046].
GSK3B controls phosphorylation of NR3C1 [PMID 18838540, 21712546, 30250038].
Each of MAPK1, MAPK3 controls phosphorylation of JUN [PMID 1496019, 1922387, 7600582, 7737130, 7744008, 7992057 and 160 more].
MAPK10 controls phosphorylation of JUN [PMID 7600582, 7992057, 9184210, 9305638, 9315636, 9407028 and 28 more]; NR3C1 [PMID 9482836, 12351702, 18337589].
MAPK11 controls phosphorylation of NR3C1 [PMID 12351702, 15817653, 17185395, 17440046, 18669648, 19812390 and 17 more].
MAPK14 controls phosphorylation of JUN [PMID 7600582, 7992057, 9184210, 9305638, 9315636, 9407028 and 11 more]; NR3C1 [PMID 12000743, 12351702, 15817653, 16125839, 17185395, 17391526 and 32 more].
MAPK8 controls phosphorylation of JUN [PMID 1496019, 1922387, 7600582, 7652575, 7737130, 7744008 and 188 more]; NR3C1 [PMID 9482836, 12351702, 17185395, 17440046, 18337589, 18669648 and 18 more].
MAPK9 controls phosphorylation of JUN [PMID 1496019, 1922387, 7486667, 7600582, 7737130, 7744008 and 178 more]; NR3C1 [PMID 9482836, 12351702, 18337589].
NR3C1 controls phosphorylation of MAPK8 [PMID 10974006].
Each of MAPK10, MAPK8, MAPK9 controls transport of NR3C1 [PMID 9482836, 12351702, 18337589].
Each of AKT1, NCOA1 controls expression of PCK2 [PMID 9765258, 12118039].
CREB1 controls expression of CGA [PMID 1387550, 2838908].
CREBBP controls expression of CSF2 [PMID 10958685, 20439113, 20506188]; KRT14 [PMID 10825196]; SGK1 [PMID 17440046].
EP300 controls expression of CSF2 [PMID 10958685]; KRT14 [PMID 10825196]; SGK1 [PMID 17440046].
FOS controls expression of IFNG [PMID 7759501, 8623163, 12732656, 15814665, 16237086]; IL13 [PMID 15826950]; IL2 [PMID 1737937, 1740658, 8397339, 9545284, 10671476, 10878360 and 6 more]; IL5 [PMID 7648395, 9195954, 12452838, 15826950, 16373364]; KRT17, KRT5 [PMID 10825196]; MMP1 [PMID 2169351, 2169352, 2169353, 8366145, 8754832, 8837781 and 5 more].
GATA3 controls expression of IL13 [PMID 15826950]; IL5 [PMID 11790301, 15826950].
HDAC1 controls expression of IL5 [PMID 15826950].
HDAC2 controls expression of CSF2 [PMID 10958685].
JUN controls expression of AFP [PMID 1708774]; IFNG [PMID 7759501, 8623163, 8943243, 9558063, 11786644, 11801649 and 4 more]; IL13 [PMID 15826950]; IL2 [PMID 1737937, 1740658, 8397339, 9545284, 10671476, 10878360 and 6 more]; IL5 [PMID 7648395, 9195954, 12452838, 15826950, 16373364]; KRT17, KRT5 [PMID 10825196]; MMP1 [PMID 2169351, 2169352, 2169353, 8366145, 8754832, 8837781 and 6 more].
NFATC2 controls expression of IL13 [PMID 15826950]; IL2 [PMID 1737937, 1740658, 8397339, 8441422, 9545284, 10671476 and 8 more]; IL5 [PMID 9195954, 12452838, 15826950].
NFKB1 controls expression of CSF2 [PMID 10958685]; CXCL8 [PMID 2663993, 2664463, 3260265, 8234276, 8413215, 8413306 and 15 more]; ICAM1 [PMID 10760263, 23114885]; IL6 [PMID 2183031, 2405250, 8007951, 8234276, 8290595, 8617720 and 13 more]; SELE [PMID 10760263].
NR3C1 controls expression of AFP [PMID 1708774]; BAX, CDKN1A [PMID 11080152]; BGLAP [PMID 9388207]; CGA [PMID 1387550, 2838908]; CSF2 [PMID 10958685]; CSN2 [PMID 8878484]; CXCL8, ICAM1, SELE [PMID 10760263]; EGR1 [PMID 15834420]; FCGR2A, IRF1 [PMID 10820245]; FGG [PMID 9388192]; IFNG [PMID 7759501]; IL13, IL5 [PMID 15826950]; IL2 [PMID 1740658]; IL4 [PMID 10623828]; IL6 [PMID 8290595, 16243974]; KRT14, KRT17, KRT5 [PMID 10825196]; MMP1 [PMID 2169351, 2169352, 2169353, 15489293, 18535250]; NR1I3 [PMID 12511605]; PCK2 [PMID 9765258, 12118039]; POMC [PMID 2586521, 8428574, 9315653]; PRL [PMID 9426156, 9722596]; SGK1 [PMID 17440046]; TAT [PMID 2905764, 9632808, 16098831, 18337589, 35589016]; TBX21 [PMID 17215482]; VIPR1 [PMID 8702844].
NR4A1 controls expression of POMC [PMID 2586521, 8428574, 9315653].
Each of PBX1, POU2F1 controls expression of PRL [PMID 9722596].
POU1F1 controls expression of PRL [PMID 9426156].
RELA controls expression of CSF2 [PMID 10958685]; CXCL8 [PMID 2663993, 2664463, 3260265, 8234276, 8413215, 8413306 and 22 more]; ICAM1 [PMID 10760263, 23114885, 24436987, 24513509, 29329563, 35724838]; IL6 [PMID 2183031, 2405250, 8007951, 8234276, 8290595, 8617720 and 16 more]; SELE [PMID 10760263].
Each of SMARCA4, SMARCC1, SMARCC2, SMARCD1 controls expression of SGK1 [PMID 17440046].
SPI1 controls expression of FCGR2A [PMID 10820245].
STAT5A controls expression of CSN2 [PMID 8878484, 15534001, 18653779, 19596786].
STAT5B controls expression of CSN2 [PMID 8878484].
TBP controls expression of BGLAP [PMID 9388207].
TP53 controls expression of BAX [PMID 7834749, 9041188, 10200513, 10518217, 10837373, 11080152 and 24 more]; CDKN1A [PMID 7664346, 7796420, 8242752, 8343963, 8943236, 8988173 and 78 more].
Each of MAPK10, MAPK8, MAPK9 controls transport of the chemical cortisol [PMID 9482836, 12351702, 18337589].
Found in complexes with one another: CREBBP, HDAC2, NFKB1, NR3C1, RELA [PMID 9556555, 9738011, 11973130, 12620219, 12972430, 14707079 and 3 more].
Found in complexes with one another: FKBP5, HSP90AA1, NR3C1, PPP5C [PMID 14743216].
Found in complexes with one another: EP300, HDAC2, NFKB1, NR3C1, RELA.
Found in complexes with one another: NR3C1, SMARCA4, SMARCC1, SMARCC2, SMARCD1 [PMID 8895581, 9584200, 9710619, 9843504, 9845365, 10884406 and 28 more].
Found in complexes with one another: NFKB1, NR3C1, PRKACA, RELA.
Found in complexes with one another: NFKB1, NR3C1, PRKACB, RELA.
Found in complexes with one another: NFKB1, NR3C1, PRKACG, RELA.
Found in complexes with one another: FKBP5, HSP90AA1, NR3C1, SFN.
Found in complexes with one another: FKBP4, HSP90AA1, NR3C1.
Found in complexes with one another: FOS, JUN, NR3C1 [PMID 7816143, 8628277, 9334186, 9443941, 9510247, 9732876 and 8 more].
Found in complexes with one another: NCOA1, NR3C1.
Found in complexes with one another: NCOA2, NR3C1.
Found in complexes with one another: NR3C1, TP53.
Found in complexes with one another: FOS, JUN, NFATC2 [PMID 9510247, 12370307, 14668816, 14681455].
Found in complexes with one another: KMT5B, NCOA2.
Found in complexes with one another: CDK5, CDK5R1 [PMID 14681455, 18507738].